# p53-MDM2 complex

Organism: Homo sapiens
Source: CORUM
Purification: coimmunoprecipitation
Reference: PMID 22487680

Subunits (2):
- MDM2 (MDM2 proto-oncogene): E3 ubiquitin-protein ligase Mdm2
- TP53 (tumor protein p53): Cellular tumor antigen p53

Functions: regulation of ubiquitin protein ligase activity
